Iron-Dextran Complex
Mesocricetus auratus, Comparative Toxicogenomics Database, MeSH D007505

Interactions in context:
- Iron-Dextran Complex inhibits the reaction [Cholesterol results in increased expression of PPARA mRNA] (PMID 22570273)
